Left side:
- docosanoyl-CoA [docosanoyl-CoA(4−)]: CHEBI:65059; formula C43H74N7O17P3S, charge -4; SMILES CCCCCCCCCCCCCCCCCCCCCC(=O)SCCNC(=O)CCNC(=O)[C@H](O)C(C)(C)COP(=O)([O-])OP(=O)([O-])OC[C@H]1O[C@@H](n2cnc3c(N)ncnc32)[C@H](O)[C@@H]1OP(=O)([O-])[O-]
- sphinganine [sphinganine(1+)]: CHEBI:57817; formula C18H40NO2, charge 1; SMILES CCCCCCCCCCCCCCC[C@@H](O)[C@@H]([NH3+])CO
Right side:
- N-docosanoylsphinganine: CHEBI:67021; formula C40H81NO3, charge 0; SMILES CCCCCCCCCCCCCCCCCCCCCC(=O)N[C@@H](CO)[C@H](O)CCCCCCCCCCCCCCC
- CoA [coenzyme A(4−)]: CHEBI:57287; formula C21H32N7O16P3S, charge -4; SMILES CC(C)(COP(=O)([O-])OP(=O)([O-])OC[C@H]1O[C@@H](n2cnc3c(N)ncnc32)[C@H](O)[C@@H]1OP(=O)([O-])[O-])[C@@H](O)C(=O)NCCC(=O)NCCS
- H(+) [hydron]: CHEBI:15378; formula H, charge 1; SMILES [H+]
Reaction SMILES (left to right): CCCCCCCCCCCCCCCCCCCCCC(=O)SCCNC(=O)CCNC(=O)[C@H](O)C(C)(C)COP(=O)([O-])OP(=O)([O-])OC[C@H]1O[C@@H](N2C=NC3=C2N=CN=C3N)[C@H](O)[C@@H]1OP(=O)([O-])[O-].CCCCCCCCCCCCCCC[C@@H](O)[C@@H]([NH3+])CO>>CCCCCCCCCCCCCCCCCCCCCC(=O)N[C@@H](CO)[C@H](O)CCCCCCCCCCCCCCC.CC(C)(COP(=O)([O-])OP(=O)([O-])OC[C@H]1O[C@@H](N2C=NC3=C2N=CN=C3N)[C@H](O)[C@@H]1OP(=O)([O-])[O-])[C@@H](O)C(=O)NCCC(=O)NCCS.[H+]
Status: approved, chemically balanced.

Enzymes curated in Swiss-Prot (9 proteins, 4 organisms):
- Caenorhabditis elegans: hyl-2, Ceramide synthase hyl-2 (Q7Z139; physiological direction left-to-right; experimental; PMID:19372430)
- Homo sapiens (Human): CERS3, Ceramide synthase 3 (Q8IU89; physiological direction left-to-right; by similarity); CERS2, Ceramide synthase 2 (Q96G23; physiological direction left-to-right; experimental; PMID:18165233, PMID:22144673, PMID:29632068); CERS4, Ceramide synthase 4 (Q9HA82; physiological direction left-to-right; by similarity)
- Mus musculus (Mouse): Cers3, Ceramide synthase 3 (Q1A3B0; physiological direction left-to-right; experimental; PMID:16753040); Cers2, Ceramide synthase 2 (Q924Z4; physiological direction left-to-right; experimental; PMID:15823095, PMID:19801672, PMID:20110363); Cers4, Ceramide synthase 4 (Q9D6J1; physiological direction left-to-right; experimental; PMID:15823095)
- Bos taurus (Bovine): CERS2, Ceramide synthase 2 (Q3ZBF8; physiological direction left-to-right; by similarity); CERS4, Ceramide synthase 4 (Q5E9R6; physiological direction left-to-right; by similarity)

Literature: PMID:22144673, PMID:19372430

These participants make up RHEA:36535: docosanoyl-CoA + sphinganine = N-docosanoylsphinganine + CoA + H(+)
Specific form of: sphinganine + a fatty acyl-CoA = an N-acylsphinganine + CoA + H(+) (RHEA:34735)
